Regulon: UxuR regulon
Species: Escherichia coli K-12 MG1655
Database: RegulonDB 14.5
Description: The "hexuronate regulator," UxuR, is a transcriptional factor. This protein negatively regulates its own synthesis, and in the absence of fructuronate it represses transcription of the cluster of operons involved in transport and degradation of the sugar acids β-D-glucuronides, glucuronate, and gluconate . This regulator is subject to catabolic repression in the presence of glucose and at low levels of cyclic AMP. Although little is known about the regulating mechanism of UxuR, it has been shown to act as a repressor, binding to a putative inverted repeat sequence from the uid operon in a cooperative process with UidR . In 1986, Blanco et al. proposed that total repression of UxuR is achieved in the presence of UidR, suggesting the possibility that UxuR and UidR form a complex. Independently, each repressor binds to DNA separately . On the other hand, UxuR is highly similar to ExuR (49% identity), and apparently both act together and are capable of cross talk to regulate expression of the uxuR regulon .
Encoded by: uxuR
Also called: UxuR
Active forms: UxuR
Inactive forms: UxuR-α-D-galacturonate,α-D-glucuronate, UxuR-D-fructuronate
Effectors that inactivate it: α-D-glucuronate, α-D-galacturonate, D-fructuronate
Regulator type: transcription factor
Targets: 11 genes (0 activated, 11 repressed, 0 both)
Site symmetry: inverted-repeat
Sequences: binding site in capitals, flanks in lower case

Regulated transcription units and genes:
- lgoR (promoter lgoRp4, sigma24): lgoR, putative DNA-binding transcriptional regulator LgoR
    repressor, site tttacgccacAATGTGATTAACCAGGTCattgatgata at 132.5 from the transcription start; strong evidence (binding of purified proteins; gene expression analysis). PMID 21622752, 26549308
- yjjN: lgoD, L-galactonate oxidoreductase
    repressor, site tatcatcaatGACCTGGTTAATCACATTgtggcgtaaa at -174.5 from the first gene; strong evidence (binding of purified proteins; gene expression analysis). PMID 21622752, 26549308
- uxuR (promoter uxuRp, sigma70): uxuR, DNA-binding transcriptional repressor UxuR
    repressor, site ccctacagacTTACTGGTCAATCAAACTgatatttggt at -66.5 from the transcription start; weak evidence (automated inference based on similarity to consensus sequences). PMID 6406797
    repressor, site atccggcaaaAATTTGATTAACCGCACCtaacggacac at 93.5 from the transcription start; weak evidence (automated inference based on similarity to consensus sequences; gene expression analysis). PMID 6406797
    repressor, site atcaaactgaTATTTGGTTGACCAGTTTtcgttttttt at -46.5 from the transcription start; weak evidence (automated inference based on similarity to consensus sequences; gene expression analysis). PMID 3929016, 6406797, 11115104
- exuR (promoter exuRp2, sigma70): exuR, DNA-binding transcriptional repressor ExuR
    repressor, site gcagttctggCAGTGTTCGACCTGTTAGgtgcgctggt at -193.5 from the transcription start; strong evidence (a person inferred or reviewed a computer inference of sequence function based on similarity to a consensus sequence.; binding of purified proteins; gene expression analysis). PMID 27129867
- fliC: fliC, flagellar filament structural protein
    repressor; unrated evidence (quantitative reverse transcription polymerase chain reaction evidence). PMID 35955512
- uxuAB (promoter uxuAp, sigma70): uxuA, D-mannonate dehydratase; uxuB, D-mannonate oxidoreductase
    repressor, site tatgttatgtAAATTGGTCAACCATTGTtgcgatgaat at -159.5 from the transcription start; confirmed evidence (a person inferred or reviewed a computer inference of sequence function based on similarity to a consensus sequence.; binding of purified proteins; site mutation; gene expression analysis). PMID 15516583, 11115104
    repressor, site aaattcttgtGATGTGGTTAACCAATTTcagaattcgg at -53.5 from the transcription start; weak evidence (a person inferred or reviewed a computer inference of sequence function based on similarity to a consensus sequence.; gene expression analysis). PMID 3929016, 6281232, 7007313, 11115104
- uidABC (promoter uidAp): uidA, β-glucuronidase; uidB, glucuronide:H+ symporter; uidC, outer membrane porin family protein UidC
    repressor, site gtgcaacacaGAATTGGTTAACTAATCAgattaaaggt at 28.5 from the transcription start; weak evidence (a person inferred or reviewed a computer inference of sequence function based on similarity to a consensus sequence.; gene expression analysis). PMID 3079718, 3934044, 11115104, 2823062
- gntP (promoter gntPp, sigma70): gntP, fructuronate transporter
    repressor, site ccgaattctgAAATTGGTTAACCACATCacaagaattt at -130.5 from the transcription start; weak evidence (a person inferred or reviewed a computer inference of sequence function based on similarity to a consensus sequence.; gene expression analysis). PMID 6281232, 7007313, 11115104
    repressor, site attcatcgcaACAATGGTTGACCAATTTacataacata at -24.5 from the transcription start; confirmed evidence (a person inferred or reviewed a computer inference of sequence function based on similarity to a consensus sequence.; binding of purified proteins; site mutation; gene expression analysis). PMID 15516583, 11115104
